Pathway figure: Schematic diagram of the regulatory effects of melatonin on BBB integrity and permeability
Paper: Melatonin protects blood-brain barrier integrity and permeability by inhibiting matrix metalloproteinase-9 via the NOTCH3/NF-κB pathway. Weiwei Qin, et al. Aging (Albany NY). 2019 Dec 15;11(23):11391-11415. PMC6932927, F10
Possible Homo sapiens genes, matched automatically to the figure's text: IL18, IL1B, NOTCH3, NFKBIA, NFKB1, RELA, SYT1, GORASP1, WNK1, CD40, ARHGEF7, ASCC1, H3P40, MMP9

Caption: Schematic diagram of the regulatory effects of melatonin on BBB integrity and permeability. IL-1β induced NOTCH3 (NICD) expression which activated NF-κB/p65 expression. NF-κB/p65 translocated to the nucleus to induce MMP-9 expression, and MMP-9 disrupted BBB integrity and permeability. When melatonin, DAPT, PDTC, and SB-3CT were added respectively, NOTCH3 expression was significantly inhibited, leading to decreased NF-κB/p65 and MMP-9 expression, which protected BBB integrity and permeability.
